MNXR176192: sterol,NADPH:oxygen oxidoreductase (14-methyl cleaving)

Reaction: 4alpha-methyl-5alpha-cholesta-8,14,24-trien-3beta-ol (MNXM10265) + 3 NADPH (MNXM738702) = 4alpha-methylzymosterol (MNXM1104216) + 3 NADP(+) (MNXM5)
Not balanced or not checked.
EC numbers: 1.3.1.-

The same reaction in each source database:
- ModelSEED rxn22208 (sterol,NADPH:oxygen oxidoreductase (14-methyl cleaving); RXN-11878.c): 3 NADPH + 4alpha-methyl-5alpha-cholesta-8,14,24-trien-3beta-ol = 3 NADP + H+ + 4-methylzymosterol
